MiR-192-Mediated Positive Feedback Loop Controls the Robustness of Stress-Induced p53 Oscillations in Breast Cancer Cells
MiR-192-Mediated Positive Feedback Loop Controls the Robustness of Stress-Induced p53 Oscillations in Breast Cancer Cells. Richard Moore, et al. PLoS Comput Biol. 2015 Dec;11(12):e1004653. PMC4671655, Fig 1

(a) The positive feedback loop is formed by miR-192, MDM2 and p53. (b) The positive feedback loop is formed by miR-34a and p53, mediated by SIRT1 or YY1 plus MDM2. (c) The positive feedback loop is formed by miR-29a and p53, mediated by CDC42, Wip1, or Wip1 plus MDM2. Note that blue arrows represent activation while the red lines with a hammerhead represent inhibition. Note that the inhibition and activation signs here indicate the regulatory role of a regulator on its target. That is, if the regulation is of an activating (or inhibitory) nature, we use an activation (or inhibition) sign.

Possible Homo sapiens genes, matched automatically to the figure's text: CDC42, MDM2, YY1
